Candidate Homo sapiens genes, from OCR of the figure and alias matching: EIF5B, ELF3, MT-TA

Caption: A model of eIF3-mediated facilitation of HCV IRES–mediated translation during initiation, elongation, and reinitiation through the rearrangement of its subunits. (1 and 2) At the initiation step, eIF3 captured by subdomain IIIb of HCV IRES might assist in recruiting eIF5B·Met-tRNAi. (2 and 3) At the late stage of initiation, eIF3c-NTD in the initiation complex contributes to the 60S joining. During elongation, HCV IRES could remain associated with 80S (3) or dissociate and subsequently capture another 40S, thereby leading to the formation of polysomes (3’). (3) During elongation, subdomain IIIf of HCV IRES (encircled by a black dotted line) is retained at the exit site of the mRNA channel. (4 and 5) After translation terminates, subdomain IIIf could be the anchoring point for reaccommodating the downstream coding region into the mRNA channel via domain II of HCV IRES for the next translation cycle. The arrow from (5 to 3) represents a putative pathway to the second round of translation without splitting the 80S ribosome. eIF3c-NTD might maintain the 60S subunit and conduct efficient reinitiation directly after termination. The scheme enclosed in the rectangle at the bottom represents the hijacking of the 80S ribosome translating host mRNA by HCV IRES (23). Bound HCV IRES does not impede ongoing cap-dependent translation. After the cap-dependent translation terminates, HCV IRES likely initiates translation of its own downstream mRNA, by directly proceeding into the elongation phase
Paper: Structural insights into the role of eIF3 in translation mediated by the HCV IRES. Wakana Iwasaki, et al. Proc Natl Acad Sci U S A. 2025 Dec 3;122(49). PMC12704709, F9
Pathway figure: EIF3-mediated facilitation of HCV IRES–mediated translation during initiation, elongation, and reinitiation through the rearrangement of its subunits
